Curated chemical-gene interactions, Comparative Toxicogenomics Database (part 1 of 2)
Organism: Mus musculus

The compound results in increased expression of mRNA:
- Cdkn1a, Chat, Map2, Ngf, Ngfr, Slc18a3, Slc5a7 (PMID 24599032)
- Adipoq, Fabp4, Irs1, Pparg (PMID 23545455)
- Bcl2 (PMID 15621629)

The compound results in increased phosphorylation of protein:
- Akt1, Gsk3b, Irs1, Rps6kb1, Tbc1d4 (PMID 17885204)
- Mapk1, Mapk3 (PMID 36682417)

The compound results in increased expression of protein:
- Chat, Map2, Ngfr (PMID 24599032)
- Hspd1, Lrpprc (PMID 23144451)
- Bcl2 (PMID 15621629)

The compound results in decreased expression of protein:
- Aif1, Ptafr (PMID 36682417)
- Bax, Nos2 (PMID 15621629)

The compound results in decreased expression of mRNA:
- Bax (PMID 15621629)

The compound results in increased secretion of protein:
- Lpl (PMID 8988629)

The compound results in increased localization of protein:
- Slc2a4 (PMID 17885204)

The compound results in decreased activity of protein:
- Sod1 (PMID 36682417)

Interactions in context:
- the compound results in increased expression of and results in increased secretion of ADIPOQ protein (PMID 23545455)
- 3-((3,5-bis(trifluoromethyl)phenyl)methyloxy)-2-phenylpiperidine inhibits the reaction [norbinaltorphimine inhibits the reaction [the compound inhibits the reaction [PDYN gene mutant form promotes the reaction [Methamphetamine results in increased expression of AIF1 protein]]]] (PMID 29467000)
- the compound affects the reaction [GPX1 protein affects the expression of AIF1 protein] (PMID 36682417)
- the compound inhibits the reaction [Methamphetamine results in increased expression of AIF1 protein] (PMID 29467000)
- the compound inhibits the reaction [PDYN gene mutant form promotes the reaction [Methamphetamine results in increased expression of AIF1 protein]] (PMID 29467000)
- norbinaltorphimine inhibits the reaction [the compound inhibits the reaction [PDYN gene mutant form promotes the reaction [Methamphetamine results in increased expression of AIF1 protein]]] (PMID 29467000)
- the compound results in increased phosphorylation of and results in increased activity of AKT1 protein (PMID 24599032)
- 3-((3,5-bis(trifluoromethyl)phenyl)methyloxy)-2-phenylpiperidine inhibits the reaction [norbinaltorphimine inhibits the reaction [the compound inhibits the reaction [PDYN gene mutant form promotes the reaction [Methamphetamine results in increased expression of BAX protein]]]] (PMID 29467000)
- Acetylcysteine inhibits the reaction [the compound inhibits the reaction [3-Pyridinecarboxylic acid, 1,4-dihydro-2,6-dimethyl-5-nitro-4-(2-(trifluoromethyl)phenyl)-, Methyl ester results in increased expression of BAX protein]] (PMID 37308051)
- Cyclosporine inhibits the reaction [the compound inhibits the reaction [3-Pyridinecarboxylic acid, 1,4-dihydro-2,6-dimethyl-5-nitro-4-(2-(trifluoromethyl)phenyl)-, Methyl ester results in increased expression of BAX protein]] (PMID 37308051)
- the compound inhibits the reaction [3-Pyridinecarboxylic acid, 1,4-dihydro-2,6-dimethyl-5-nitro-4-(2-(trifluoromethyl)phenyl)-, Methyl ester results in increased expression of BAX protein] (PMID 37308051)
- the compound inhibits the reaction [Methamphetamine results in increased expression of BAX protein] (PMID 29467000)
- the compound inhibits the reaction [PDYN gene mutant form promotes the reaction [Methamphetamine results in increased expression of BAX protein]] (PMID 29467000)
- norbinaltorphimine inhibits the reaction [the compound inhibits the reaction [PDYN gene mutant form promotes the reaction [Methamphetamine results in increased expression of BAX protein]]] (PMID 29467000)
- 3-((3,5-bis(trifluoromethyl)phenyl)methyloxy)-2-phenylpiperidine inhibits the reaction [norbinaltorphimine inhibits the reaction [the compound inhibits the reaction [PDYN gene mutant form promotes the reaction [Methamphetamine results in decreased expression of BCL2 protein]]]] (PMID 29467000)
- 3-nitropropionic acid inhibits the reaction [the compound inhibits the reaction [3-Pyridinecarboxylic acid, 1,4-dihydro-2,6-dimethyl-5-nitro-4-(2-(trifluoromethyl)phenyl)-, Methyl ester results in decreased expression of BCL2 protein]] (PMID 37308051)
- the compound inhibits the reaction [3-Pyridinecarboxylic acid, 1,4-dihydro-2,6-dimethyl-5-nitro-4-(2-(trifluoromethyl)phenyl)-, Methyl ester results in decreased expression of BCL2 protein] (PMID 37308051)
- the compound inhibits the reaction [Methamphetamine results in decreased expression of BCL2 protein] (PMID 29467000)
- the compound inhibits the reaction [PDYN gene mutant form promotes the reaction [Methamphetamine results in decreased expression of BCL2 protein]] (PMID 29467000)
- norbinaltorphimine inhibits the reaction [the compound inhibits the reaction [PDYN gene mutant form promotes the reaction [Methamphetamine results in decreased expression of BCL2 protein]]] (PMID 29467000)
- 3-nitropropionic acid inhibits the reaction [the compound inhibits the reaction [3-Pyridinecarboxylic acid, 1,4-dihydro-2,6-dimethyl-5-nitro-4-(2-(trifluoromethyl)phenyl)-, Methyl ester results in decreased expression of BCL2L1 protein]] (PMID 37308051)
- the compound inhibits the reaction [3-Pyridinecarboxylic acid, 1,4-dihydro-2,6-dimethyl-5-nitro-4-(2-(trifluoromethyl)phenyl)-, Methyl ester results in decreased expression of BCL2L1 protein] (PMID 37308051)
- 3-((3,5-bis(trifluoromethyl)phenyl)methyloxy)-2-phenylpiperidine inhibits the reaction [norbinaltorphimine inhibits the reaction [the compound inhibits the reaction [PDYN gene mutant form promotes the reaction [Methamphetamine results in increased cleavage of CASP3 protein]]]] (PMID 29467000)
- 3-nitropropionic acid inhibits the reaction [the compound inhibits the reaction [3-Pyridinecarboxylic acid, 1,4-dihydro-2,6-dimethyl-5-nitro-4-(2-(trifluoromethyl)phenyl)-, Methyl ester results in increased cleavage of CASP3 protein]] (PMID 37308051)
- the compound inhibits the reaction [3-Pyridinecarboxylic acid, 1,4-dihydro-2,6-dimethyl-5-nitro-4-(2-(trifluoromethyl)phenyl)-, Methyl ester results in increased cleavage of CASP3 protein] (PMID 37308051)
- the compound inhibits the reaction [Lipopolysaccharides results in increased activity of CASP3 protein] (PMID 23102375)
- the compound inhibits the reaction [Methamphetamine results in increased cleavage of CASP3 protein] (PMID 29467000)
- the compound inhibits the reaction [PDYN gene mutant form promotes the reaction [Methamphetamine results in increased cleavage of CASP3 protein]] (PMID 29467000)
- the compound results in decreased cleavage of and results in decreased activity of CASP3 protein (PMID 15621629)
- norbinaltorphimine inhibits the reaction [the compound inhibits the reaction [PDYN gene mutant form promotes the reaction [Methamphetamine results in increased cleavage of CASP3 protein]]] (PMID 29467000)
- the compound inhibits the reaction [Methamphetamine results in increased activity of CAT protein] (PMID 24430743)
- PRKCD affects the reaction [the compound inhibits the reaction [Methamphetamine results in increased activity of CAT protein]] (PMID 24430743)
- staurosporine aglycone inhibits the reaction [the compound results in increased expression of CHAT mRNA] (PMID 24599032)
- staurosporine aglycone inhibits the reaction [the compound results in increased expression of CHAT protein] (PMID 24599032)
- the compound inhibits the reaction [TNF protein results in increased phosphorylation of CHUK protein] (PMID 17885204)
- the compound inhibits the reaction [Trinitrobenzenesulfonic Acid results in decreased expression of CLDN1 protein] (PMID 22849695)
- the compound inhibits the reaction [GPX1 protein affects the reaction [Phencyclidine results in increased activity of CYBA protein]] (PMID 29037473)
- the compound inhibits the reaction [Phencyclidine results in increased activity of CYBA protein] (PMID 29037473)
- the compound inhibits the reaction [Dietary Fats results in increased expression of FAS mRNA] (PMID 21971952)
- the compound inhibits the reaction [Dietary Fats results in increased expression of GPAM mRNA] (PMID 21971952)
- the compound affects the reaction [GPX1 protein affects the expression of and affects the localization of RELA protein] (PMID 36682417)
- the compound affects the reaction [GPX1 protein affects the expression of PTAFR protein] (PMID 36682417)
- the compound affects the reaction [GPX1 protein affects the phosphorylation of MAPK1 protein] (PMID 36682417)
- the compound affects the reaction [GPX1 protein affects the phosphorylation of MAPK3 protein] (PMID 36682417)
- the compound inhibits the reaction [GPX1 protein affects the reaction [Phencyclidine affects the localization of NCF1 protein]] (PMID 29037473)
- the compound inhibits the reaction [GPX1 protein affects the reaction [Phencyclidine results in decreased activity of SOD2 protein]] (PMID 29037473)
- the compound inhibits the reaction [GPX1 protein affects the reaction [Phencyclidine results in increased activity of SOD1 protein]] (PMID 29037473)
- the compound inhibits the reaction [Lipopolysaccharides results in increased phosphorylation of IKBKB protein] (PMID 22849695)
- the compound inhibits the reaction [Lipopolysaccharides results in increased expression of IL1B protein] (PMID 22849695)
- the compound inhibits the reaction [Lipopolysaccharides results in increased secretion of IL1B protein] (PMID 22494059)
- the compound metabolite inhibits the reaction [Oxazolone results in increased expression of IL1B mRNA] (PMID 16557482)
- the compound metabolite inhibits the reaction [Tetradecanoylphorbol Acetate results in increased expression of IL1B mRNA] (PMID 16557482)
- the compound inhibits the reaction [TNF protein results in increased expression of IL6 mRNA] (PMID 17885204)
- the compound inhibits the reaction [Lipopolysaccharides results in increased degradation of IRAK1 protein] (PMID 22849695)
- the compound inhibits the reaction [Lipopolysaccharides results in increased phosphorylation of IRAK1 protein] (PMID 22849695)
- the compound inhibits the reaction [Lipopolysaccharides results in increased degradation of IRAK4 protein] (PMID 22849695)
- the compound inhibits the reaction [TNF protein results in increased phosphorylation of IRS1 protein] (PMID 17885204)
- the compound results in increased phosphorylation of and results in increased activity of MAPK1 protein (PMID 24599032)
- the compound results in increased phosphorylation of and results in increased activity of MAPK3 protein (PMID 24599032)
- the compound inhibits the reaction [Trinitrobenzenesulfonic Acid results in increased activity of MPO protein] (PMID 22849695)
- the compound inhibits the reaction [Phencyclidine affects the localization of NCF1 protein] (PMID 29037473)
- the compound inhibits the reaction [TNF protein results in increased degradation of NFKBIA protein] (PMID 17885204)
- the compound inhibits the reaction [Lipopolysaccharides results in increased expression of NOS2 protein] (PMID 23102375)
- the compound inhibits the reaction [Trinitrobenzenesulfonic Acid results in decreased expression of OCLN protein] (PMID 22849695)
- the compound inhibits the reaction [Dietary Fats results in increased expression of PCK1 mRNA] (PMID 21971952)
- 3-((3,5-bis(trifluoromethyl)phenyl)methyloxy)-2-phenylpiperidine inhibits the reaction [norbinaltorphimine inhibits the reaction [the compound inhibits the reaction [PDYN gene mutant form promotes the reaction [Methamphetamine results in decreased expression of TH protein]]]] (PMID 29467000)
- the compound inhibits the reaction [Methamphetamine results in decreased expression of PDYN mRNA] (PMID 29467000)
- the compound inhibits the reaction [PDYN gene mutant form promotes the reaction [Methamphetamine results in decreased expression of TH protein]] (PMID 29467000)
- norbinaltorphimine inhibits the reaction [the compound inhibits the reaction [PDYN gene mutant form promotes the reaction [Methamphetamine results in decreased expression of TH protein]]] (PMID 29467000)
- the compound inhibits the reaction [Dietary Fats results in decreased phosphorylation of PRKAA1 protein] (PMID 21971952)
- 3-nitropropionic acid inhibits the reaction [the compound inhibits the reaction [3-Pyridinecarboxylic acid, 1,4-dihydro-2,6-dimethyl-5-nitro-4-(2-(trifluoromethyl)phenyl)-, Methyl ester results in increased cleavage of and results in increased phosphorylation of PRKCD protein]] (PMID 37308051)
- the compound inhibits the reaction [3-Pyridinecarboxylic acid, 1,4-dihydro-2,6-dimethyl-5-nitro-4-(2-(trifluoromethyl)phenyl)-, Methyl ester results in increased cleavage of and results in increased phosphorylation of PRKCD protein] (PMID 37308051)
- the compound inhibits the reaction [Methamphetamine affects the localization of PRKCD protein] (PMID 24430743)
- PRKCD affects the reaction [the compound inhibits the reaction [Methamphetamine results in increased activity of SOD1 protein]] (PMID 24430743)
- PRKCD results in increased susceptibility to the compound (PMID 24430743)
- the compound inhibits the reaction [Lipopolysaccharides results in increased expression of PTGS2 protein] (PMID 23102375)
- the compound metabolite inhibits the reaction [Oxazolone results in increased expression of PTGS2 mRNA] (PMID 16557482)
- the compound metabolite inhibits the reaction [Tetradecanoylphorbol Acetate results in increased expression of PTGS2 mRNA] (PMID 16557482)
- the compound results in decreased expression of and affects the localization of RELA protein (PMID 36682417)
- the compound inhibits the reaction [Dietary Fats results in increased expression of SCD1 mRNA] (PMID 21971952)
- the compound inhibits the reaction [TNF protein results in increased expression of SOCS3 mRNA] (PMID 17885204)
- the compound inhibits the reaction [Methamphetamine results in increased activity of SOD1 protein] (PMID 24430743)
- the compound inhibits the reaction [3-Pyridinecarboxylic acid, 1,4-dihydro-2,6-dimethyl-5-nitro-4-(2-(trifluoromethyl)phenyl)-, Methyl ester results in decreased activity of SOD2 protein] (PMID 37308051)
- the compound inhibits the reaction [Dietary Fats results in increased expression of SREBF1 mRNA] (PMID 21971952)
- the compound inhibits the reaction [Methamphetamine results in increased expression of TAC1 mRNA] (PMID 29467000)
- the compound inhibits the reaction [Methamphetamine results in increased expression of TAC1 protein modified form] (PMID 29467000)
- norbinaltorphimine inhibits the reaction [the compound inhibits the reaction [Methamphetamine results in increased expression of TAC1 mRNA]] (PMID 29467000)
- norbinaltorphimine inhibits the reaction [the compound inhibits the reaction [Methamphetamine results in increased expression of TAC1 protein modified form]] (PMID 29467000)
- the compound inhibits the reaction [Methamphetamine results in decreased expression of TH protein] (PMID 29467000)
- the compound inhibits the reaction [Trinitrobenzenesulfonic Acid results in decreased expression of TJP1 protein] (PMID 22849695)
- the compound inhibits the reaction [Lipopolysaccharides binds to TLR4 protein] (PMID 22849695)
- the compound inhibits the reaction [Lipopolysaccharides results in increased expression of TNF protein] (PMID 22849695)
- the compound inhibits the reaction [Lipopolysaccharides results in increased secretion of TNF protein] (PMID 22494059)
- the compound metabolite inhibits the reaction [Oxazolone results in increased expression of TNF mRNA] (PMID 16557482)
- the compound metabolite inhibits the reaction [Tetradecanoylphorbol Acetate results in increased expression of TNF mRNA] (PMID 16557482)
- the compound results in decreased expression of and results in decreased secretion of TNF protein (PMID 23545455)

Effects on cell and tissue processes:
- the compound results in increased acetylcholine biosynthetic process, in Brain, Cell Line, Tumor (PMID 24599032)
- the compound inhibits the reaction [Phencyclidine results in increased calcium import into the mitochondrion], in Prefrontal Cortex, Mitochondria (PMID 29037473)
- the compound inhibits the reaction [[3-Pyridinecarboxylic acid, 1,4-dihydro-2,6-dimethyl-5-nitro-4-(2-(trifluoromethyl)phenyl)-, Methyl ester affects cellular calcium ion homeostasis] which results in increased abundance of Calcium], in Hippocampus, Mitochondria (PMID 37308051)
- the compound inhibits the reaction [Lipopolysaccharides results in increased cytokine production involved in inflammatory response], in Peritoneum, Macrophages (PMID 22849695)
- the compound results in increased defense response to protozoan, in Serum (PMID 23896123)
- the compound inhibits the reaction [3-Pyridinecarboxylic acid, 1,4-dihydro-2,6-dimethyl-5-nitro-4-(2-(trifluoromethyl)phenyl)-, Methyl ester results in increased detection of oxidative stress], in Hippocampus (PMID 37308051)
- the compound inhibits the reaction [[3-Pyridinecarboxylic acid, 1,4-dihydro-2,6-dimethyl-5-nitro-4-(2-(trifluoromethyl)phenyl)-, Methyl ester results in increased detection of oxidative stress] which results in increased abundance of 4-hydroxy-2-nonenal], in Hippocampus, Mitochondria (PMID 37308051)
- the compound inhibits the reaction [[3-Pyridinecarboxylic acid, 1,4-dihydro-2,6-dimethyl-5-nitro-4-(2-(trifluoromethyl)phenyl)-, Methyl ester results in increased detection of oxidative stress] which results in increased abundance of Reactive Oxygen Species], in Hippocampus, Mitochondria (PMID 37308051)
- the compound inhibits the reaction [[3-Pyridinecarboxylic acid, 1,4-dihydro-2,6-dimethyl-5-nitro-4-(2-(trifluoromethyl)phenyl)-, Methyl ester results in increased detection of oxidative stress] which results in increased protein oxidation], in Hippocampus, Mitochondria (PMID 37308051)
- 3-((3,5-bis(trifluoromethyl)phenyl)methyloxy)-2-phenylpiperidine inhibits the reaction [norbinaltorphimine inhibits the reaction [the compound inhibits the reaction [PDYN gene mutant form promotes the reaction [Methamphetamine results in increased dopamine metabolic process]]]], in Corpus Striatum (PMID 29467000)

Compound: ginsenoside Re (MeSH C049864)
